Inhibition, Dual oxidase
Key event 1156, AOP-Wiki

Level of organisation: Molecular
Component: process catalytic activity (GO:0003824), object dual oxidase 1 (PR:000006727), action decreased
Downstream events: Thyroid hormone synthesis, Decreased
Taxa (evidence): African clawed frog, fish (moderate), mammals (high)

Part of:
- Dual oxidase (DUOX) inhibition leading to altered amphibian metamorphosis (AOP 193, as molecular initiating event)

Taxonomic applicability:
Taxonomic: According to the evaluation of the empirical taxonomic domain of applicability (tDOA) of an adverse outcome pathway network for thyroid hormone system disruption (THSD) by Haigis et al., 2023, the level of confidence for a linkage between DUOX inhibition and reduced thyroid hormone (TH) levels was considered high for mammals (Amano et al., 2016, Cediel-Ulloa et al., 2022, Giannocco et al., 2021, Grasberger et al., 2012, Johnson et al., 2007, Mühlbauer et al., 2010, Pettigrew et al., 2012) and moderate for fish (Chopra et al., 2019, Giannocco et al., 2021, Giusti et al., 2020). This was supported by structural protein conservation analysis by Haigis et al., 2023. Structural protein conservation of mammalian, fish, amphibian, reptilian and avian DUOX was found compared to the human (Homo sapiens) protein target using the U.S. Environmental Protection Agency’s Sequence Alignment to Predict Across Species Susceptibility (SeqAPASS v6.0; seqapass.epa.gov/seqapass/) tool, while acknowledging the potential existence of interspecies differences in conservation. No empirical evidence linking DUOX inhibition to THSD was found for amphibians, reptiles and birds.

References:
Amano, I., Takatsuru, Y., Toya, S., Haijima, A., Iwasaki, T., Grasberger, H., Refetoff, S., and Koibuchi, N. (2016). Aberrant cerebellar development in mice lacking dual oxidase maturation factors. Thyroid 26, 741–752.
Cediel-Ulloa, A., Lupu, D. L., Johansson, Y., Hinojosa, M., Özel, F., and Rüegg, J. (2022). Impact of endocrine disrupting chemicals on neurodevelopment: The need for better testing strategies for endocrine disruption-induced developmental neurotoxicity. Expert Rev. Endocrinol. Metab. 17, 131–141.
Chopra, K., Ishibashi, S., and Amaya, E. (2019). Zebrafish DUOX mutations provide a model for human congenital hypothyroidism. Biology Open 8, 1–14.
Giannocco, G., Kizys, M. M. L., Maciel, R. M., and de Souza, J. S. (2021). Thyroid hormone, gene expression, and central nervous system: Where we are. Semin. Cell Dev. Biol. 114, 47–56.
Giusti, N., Gillotay, P., Trubiroha, A., Opitz, R., Dumont, J. E., Costagliola, S., and De Deken, X. (2020). Inhibition of the thyroid hormonogenic H2O2 production by duox/DuoxA in zebrafish reveals VAS2870 as a new goitrogenic compound. Mol. Cell. Endocrinol. 500, 110635.
Grasberger, H., de Deken, X., Mayo, O. B., Raad, H., Weiss, M., Liao, X. H., and Refetoff, S. (2012). Mice deficient in dual oxidase maturation factors are severely hypothyroid. Mol. Endocrinol. 26, 481–492.
Haigis A-C., Vergauwen L., LaLone C.A., Villeneuve D.L., O'Brien J.M., Knapen D. (2023). Cross-species applicability of an adverse outcome pathway network for thyroid hormone system disruption. Toxicol Sci. 195, 1-27.
Johnson, K. R., Marden, C. C., Ward-Bailey, P., Gagnon, L. H., Bronson, R. T., and Donahue, L. R. (2007). Congenital hypothyroidism, dwarfism, and hearing impairment caused by a missense mutation in the mouse dual oxidase 2 gene, Duox2. Mol. Endocrinol. 21, 1593–1602.
Mühlbauer, M., Matos Da Silva, A. C., Marassi, M. P., Lourenco, A. L., Ferreira, A. C. F., and De Carvalho, D. P. (2010). Retinoic acid modulation of thyroid dual oxidase activity in rats and its impact on thyroid iodine organification. J. Endocrinol. 205, 271–277.
Pettigrew, C. A., Clerkin, J. S., and Cotter, T. G. (2012). DUOX enzyme activity promotes AKT signalling in prostate cancer cells. Anticaner Res. 32, 5175–5182.